Category: Chemokine-like factor
Organism: Homo sapiens
Source: UniProt family, family

Members (9):
1. CKLF, CMTM1, CMTM2, CMTM3, CMTM4, CMTM5, CMTM6, CMTM7, CMTM8